An enzyme

## Reaction
- 11-hydroxysugiol + [reduced NADPH---hemoprotein reductase] + O2 = 11,20-dihydroxysugiol + [oxidized NADPH---hemoprotein reductase] + H2O

## Reactions in KEGG
- 11-Hydroxyferruginol + [Reduced NADPH---hemoprotein reductase] + Oxygen <=> 11,20-Dihydroxyferruginol + [Oxidized NADPH---hemoprotein reductase] + H2O (R11987)
- 11-Hydroxysugiol + [Reduced NADPH---hemoprotein reductase] + Oxygen <=> 11,20-Dihydroxysugiol + [Oxidized NADPH---hemoprotein reductase] + H2O (R11979)

## Substrates
- 11-hydroxysugiol; [reduced NADPH---hemoprotein reductase]; O2

## Products
- 11,20-dihydroxysugiol; [oxidized NADPH---hemoprotein reductase]; H2O

## Pathways
- Diterpenoid biosynthesis (map00904)
- Biosynthesis of secondary metabolites (map01110)

Name of this enzyme: 11-hydroxysugiol 20-monooxygenase
EC 1.14.14.67
Class: Oxidoreductases > Acting on paired donors, with incorporation or reduction of molecular oxygen > With reduced flavin or flavoprotein as one donor, and incorporation of one atom of oxygen into the other donor
Systematic name: 11-hydroxysugiol,[reduced NADPH---hemoprotein reductase]:oxygen oxidoreductase (11,20-dihydroxysugiol-forming)
Also called: CYP76AK1

## Comment
- A cytochrome P-450 (heme-thiolate) protein isolated from the plant Salvia miltiorrhiza (danshen). The enzyme also oxidizes 11-hydroxyferruginol to 11,20-dihydroxyferruginol.

## Orthologs
- 11-hydroxysugiol 20-monooxygenase (CYP76AK1, K22637)

## History
- EC 1.14.14.67 created 2018

## References
- Guo J et al. Cytochrome P450 promiscuity leads to a bifurcating biosynthetic pathway for tanshinones. New Phytol 210:525-34 (2016) PMID:26682704
